alpha-D-ribose 1-phosphate + (2R)-3-phospho-glyceroyl phosphate = alpha-D-ribose 1,5-bisphosphate + (2R)-3-phosphoglycerate + H(+)
Rhea reaction RHEA:70899

Participants:
- alpha-D-ribose 1-phosphate [α-D-ribose 1-phosphate(2−)]: CHEBI:57720; formula C5H9O8P, charge -2; SMILES O=P([O-])([O-])O[C@H]1O[C@H](CO)[C@@H](O)[C@H]1O
- (2R)-3-phospho-glyceroyl phosphate [3-phosphonato-D-glyceroyl phosphate(4−)]: CHEBI:57604; formula C3H4O10P2, charge -4; SMILES O=C(OP(=O)([O-])[O-])[C@H](O)COP(=O)([O-])[O-]
- alpha-D-ribose 1,5-bisphosphate [α-D-ribose 1,5-bisphosphate(4−)]: CHEBI:68688; formula C5H8O11P2, charge -4; SMILES O=P([O-])([O-])OC[C@H]1O[C@H](OP(=O)([O-])[O-])[C@H](O)[C@@H]1O
- (2R)-3-phosphoglycerate [3-phosphonato-D-glycerate(3−)]: CHEBI:58272; formula C3H4O7P, charge -3; SMILES O=C([O-])[C@H](O)COP(=O)([O-])[O-]
- H(+) [hydron]: CHEBI:15378; formula H, charge 1; SMILES [H+]
Reaction SMILES (left to right): O=P([O-])([O-])O[C@H]1O[C@H](CO)[C@@H](O)[C@H]1O.O=C(OP(=O)([O-])[O-])[C@H](O)COP(=O)([O-])[O-]>>O=P([O-])([O-])OC[C@H]1O[C@H](OP(=O)([O-])[O-])[C@H](O)[C@@H]1O.O=C([O-])[C@H](O)COP(=O)([O-])[O-].[H+]
Status: approved, chemically balanced.

Enzymes curated in Swiss-Prot (3 proteins, 3 organisms):
- Homo sapiens (Human): PGM2L1, Glucose 1,6-bisphosphate synthase (Q6PCE3; physiological direction left-to-right; experimental; PMID:17804405)
- Mus musculus (Mouse): Pgm2l1, Glucose 1,6-bisphosphate synthase (Q8CAA7; physiological direction left-to-right; by similarity)
- Pongo abelii (Sumatran orangutan) (Pongo pygmaeus abelii): PGM2L1, Glucose 1,6-bisphosphate synthase (Q5R979; physiological direction left-to-right; by similarity)

Literature: PMID:17804405
